MNXR184180: S-disulfanyl-L-cysteine oxidoreductase

Reaction: SoxY-Thiocysteine-Sulfate + 6 H(+) + 6 Cytochromes-C-Reduced = 6 an oxidized c-type cytochrome + an S-disulfanyl-L-cysteine residue + 3 H2O
Mass and charge balanced.
Compounds:
- SoxY-Thiocysteine-Sulfate (MNXM1091445; seedM:cpd36869), C3H5NO4S3*2, charge 0, SMILES [*][NH2+][C@@H](CSSS(=O)(=O)[O-])C([*])=O
- H(+) (MNXM1; mnx:PROTON), H, charge 1, SMILES [H+]
- Cytochromes-C-Reduced (MNXM537; seedM:cpd26785), C34H32FeN4O4S2*2, charge -2, SMILES [*]SC(C)C1=C(C)C2=CC3=C(C(C)S[*])C(C)=C4C=C5C(C)=C(CCC(=O)[O-])C6=[N+]5[Fe-2]5(N2C1=CC1=C(C)C(CCC(=O)[O-])=C([CH+]6)N15)N43
- an oxidized c-type cytochrome (MNXM230; metacycM:Cytochromes-C-Oxidized), C34H32FeN4O4S2*2, charge -1, SMILES [*]SC(C)C1=C(C)C2=CC3=C(C(C)S[*])C(C)=C4C=C5C(C)=C(CCC(=O)[O-])C6=[N+]5[Fe-]5(N7C(=CC1=[N+]25)C(C)=C(CCC(=O)[O-])C7=C6)N43
- an S-disulfanyl-L-cysteine residue (MNXM742280; chebi:139319), C3H5NOS3*2, charge 0, SMILES [*]N[C@@H](CSSS)C([*])=O
- H2O (WATER; mnx:WATER), H2O, charge 0, SMILES [H]O[H]
EC numbers: 1.8.2.6 (S-disulfanyl-L-cysteine oxidoreductase)

The same reaction in each source database:
- ModelSEED rxn41674: 3 H2O + 6 Cytochromes-C-Oxidized + SoxY-S-S-Thiocysteine = 7 H+ + 6 Cytochromes-C-Reduced + SoxY-Thiocysteine-Sulfate
